yaci and bcma stimulation of b cell immune responses

Organism: Homo sapiens
Source: BioCarta (as imported by the Pathway Interaction Database) tall1pathway

Steps (the source gives no order):

Step 1: Complex assembly
Equation: BAFF (TNFSF13B) [extracellular region] + TACI/TRAF6/TRAF5/TRAF2 => BAFF/TACI/TRAF6/TRAF5/TRAF2
Where:
  TACI/TRAF6/TRAF5/TRAF2 = complex of TACI (TNFRSF13B), TRAF5, TRAF6, TRAF2
  BAFF/TACI/TRAF6/TRAF5/TRAF2 = complex of TACI (TNFRSF13B), TRAF5, TRAF6, BAFF (TNFSF13B), TRAF2

Step 2: Complex assembly
Equation: APRIL (TNFSF13) [extracellular region] + BCMA/TRAF6/TRAF5/TRAF3 => APRIL/BCMA/TRAF6/TRAF5/TRAF3
Where:
  BCMA/TRAF6/TRAF5/TRAF3 = complex of TRAF3, BCMA (TNFRSF17), TRAF5, TRAF6
  APRIL/BCMA/TRAF6/TRAF5/TRAF3 = complex of TRAF3, APRIL (TNFSF13), BCMA (TNFRSF17), TRAF5, TRAF6

Step 3: Complex assembly
Equation: BAFF (TNFSF13B) [extracellular region] + BCMA/TRAF6/TRAF5/TRAF3 => BAFF/BCMA/TRAF6/TRAF5/TRAF3
Where:
  BAFF/BCMA/TRAF6/TRAF5/TRAF3 = complex of TRAF3, BCMA (TNFRSF17), TRAF5, TRAF6, BAFF (TNFSF13B)

Step 4: Complex assembly
Equation: APRIL (TNFSF13) [extracellular region] + TACI/TRAF6/TRAF5/TRAF2 => APRIL/TACI/TRAF6/TRAF5/TRAF2
Where:
  APRIL/TACI/TRAF6/TRAF5/TRAF2 = complex of TACI (TNFRSF13B), APRIL (TNFSF13), TRAF5, TRAF6, TRAF2

Genes (8): TNFRSF13B, TNFRSF17, TNFSF13, TNFSF13B, TRAF2, TRAF3, TRAF5, TRAF6